# glutathione transferase
EC 2.5.1.18
Class: Transferases > Transferring alkyl or aryl groups, other than methyl groups > Transferring alkyl or aryl groups, other than methyl groups (only sub-subclass identified to date)
Systematic name: RX:glutathione R-transferase
Also called: glutathione S-transferase; glutathione S-alkyltransferase; glutathione S-aryltransferase; S-(hydroxyalkyl)glutathione lyase; glutathione S-aralkyltransferase; glutathione S-alkyl transferase; GST

[Reaction]
  RX + glutathione = HX + R-S-glutathione

[Reactions in KEGG]
  (1R,2S)-Naphthalene 1,2-oxide + Glutathione <=> (1R)-Hydroxy-(2R)-glutathionyl-1,2-dihydronaphthalene (R07002)
  (1S,2R)-Naphthalene 1,2-oxide + Glutathione <=> (1R)-Glutathionyl-(2R)-hydroxy-1,2-dihydronaphthalene (R07003)
  (1S,2R)-Naphthalene 1,2-oxide + Glutathione <=> (1S)-Hydroxy-(2S)-glutathionyl-1,2-dihydronaphthalene (R07004)
  1-Nitronaphthalene-7,8-oxide + Glutathione <=> 1-Nitro-7-hydroxy-8-glutathionyl-7,8-dihydronaphthalene (R07023)
  1-Nitronaphthalene-7,8-oxide + Glutathione <=> 1-Nitro-7-glutathionyl-8-hydroxy-7,8-dihydronaphthalene (R07024)
  1-Nitronaphthalene-5,6-oxide + Glutathione <=> 1-Nitro-5-hydroxy-6-glutathionyl-5,6-dihydronaphthalene (R07025)
  1-Nitronaphthalene-5,6-oxide + Glutathione <=> 1-Nitro-5-glutathionyl-6-hydroxy-5,6-dihydronaphthalene (R07026)
  Bromobenzene-3,4-oxide + Glutathione <=> 3,4-Dihydro-3-hydroxy-4-S-glutathionyl bromobenzene (R07069)
  Bromobenzene-2,3-oxide + Glutathione <=> 2,3-Dihydro-2-S-glutathionyl-3-hydroxy bromobenzene (R07070)
  Benzo[a]pyrene-4,5-oxide + Glutathione <=> 4,5-Dihydro-4-hydroxy-5-S-glutathionyl-benzo[a]pyrene (R07083)
  Benzo[a]pyrene-7,8-dihydrodiol + Glutathione <=> 7,8-Dihydro-7-hydroxy-8-S-glutathionyl-benzo[a]pyrene + H2O (R07084)
  2,2-Dichloroacetaldehyde + Glutathione <=> S-(2,2-Dichloro-1-hydroxy)ethyl glutathione (R07091)
  1,1-Dichloroethylene epoxide + Glutathione <=> 2-(S-Glutathionyl)acetyl chloride + Hydrochloric acid (R07092)
  Aldophosphamide + Glutathione <=> 4-Glutathionyl cyclophosphamide + H2O (R08280)
  Aflatoxin B1-exo-8,9-epoxide + Glutathione <=> Aflatoxin B1exo-8,9-epoxide-GSH (R09409)
  Hepatotoxins + Glutathione <=> R-S-Glutathione (R11905)
  RX + Glutathione <=> Halide + R-S-Glutathione (R03522)
  Chloroacetyl chloride + Glutathione <=> S-(2-Chloroacetyl)glutathione + Hydrochloric acid (R07093)
  2-(S-Glutathionyl)acetyl chloride + Glutathione <=> 2-(S-Glutathionyl)acetyl glutathione + Hydrochloric acid (R07094)
  Trichloroethene + Glutathione <=> S-(1,2-Dichlorovinyl)glutathione + Hydrochloric acid (R07100)
  1,2-Dibromoethane + Glutathione + H+ <=> Glutathione episulfonium ion + 2 Hydrobromic acid (R07113)
  2-Bromoacetaldehyde + Glutathione <=> S-(Formylmethyl)glutathione + Hydrobromic acid (R07116)
  Nitrile + Glutathione <=> Hydrogen cyanide + R-S-Glutathione (R08511)
  Sulfuric monoester + Glutathione <=> Sulfate + R-S-Glutathione (R08512)

[Substrates]
  RX; glutathione

[Products]
  HX; R-S-glutathione

[Pathways]
  Glutathione metabolism (map00480)
  Metabolism of xenobiotics by cytochrome P450 (map00980)
  Drug metabolism - cytochrome P450 (map00982)
  Drug metabolism - other enzymes (map00983)
  Metabolic pathways (map01100)

[Comment]
  A group of enzymes of broad specificity. R may be an aliphatic, aromatic or heterocyclic group; X may be a sulfate, nitrile or halide group. Also catalyses the addition of aliphatic epoxides and arene oxides to glutathione, the reduction of polyol nitrate by glutathione to polyol and nitrile, certain isomerization reactions and disulfide interchange.

[Orthologs]
  glutathione dehydrogenase/transferase (GTO, K29001)
  glutathione S-transferase P (GSTP, K23790): human GSTP1
  glutathione S-transferase (GST, gst, K00799): human GSTO2, GSTA5, GSTT4, GSTA1, GSTA2, GSTA3, GSTA4, GSTM1, GSTM2, GSTM3, GSTM4, GSTM5, GSTP1, GSTT1, GSTT2, MGST1, MGST2, MGST3, GSTT2B, GSTO1; budding yeast GTT1, URE2; Arabidopsis GSTF7, GSTF6, GSTF5, GSTF4, GSTU18, ERD9, GSTU24, GSTU25, GSTU26, GSTU13, GSTU14, GSTF14, GSTU28, GSTU15, GSTU16, AT1G65820, GSTU12, GSTU11, GSTU10, GSTU23, GSTU22, GSTU21, GSTU20, GSTU19, GSTF3, GSTU7, GSTU6, GSTU5, GSTU4, GSTU3, GSTU2, GSTU1, GSTF9, GSTF10, GSTF8, GSTF11, GSTU8, GSTU27, GSTL2, ATGSTF13, GSTF2, GSTL1, GSTL3, GSTF12, GSTT1, GSTT3, GSTT2, GSTU9; E. coli gstB, gstA, yfcF
  glutathione S-transferase kappa 1 (GSTK1, K13299): human GSTK1
  glutathione transferase (LANCL1, K25210): human LANCL1
  glutathione S-transferase fosA2 (fosA2, K21264)
  glutathione S-transferase fosA5 (fosA5, K21265)
  prostaglandin-H2 D-isomerase / glutathione transferase (HPGDS, K04097): human HPGDS
  glutathione dehydrogenase/transferase (DHAR, K21888): Arabidopsis AT1G19550, DHAR1, DHAR2, DHAR3
  glutathione S-transferase fosA (fosA, K21253)

[History]
  EC 2.5.1.18 created 1976 (EC 2.5.1.12, EC 2.5.1.13, EC 2.5.1.14 and EC 4.4.1.7 created 1972, incorporated 1976)

[References]
  Habig WH et al. Glutathione S-transferases. The first enzymatic step in mercapturic acid formation. J Biol Chem 249:7130-9 (1974) PMID:4436300
  Jakoby WB. The glutathione S-transferases: a group of multifunctional detoxification proteins. Adv Enzymol Relat Areas Mol Biol 46:383-414 (1978) PMID:345769
  Jakoby WB. Glutathione transferases: an overview. Methods Enzymol 113:495-9 (1985) PMID:4088070
  Keen JH and Jakoby WB. Glutathione transferases. Catalysis of nucleophilic reactions of glutathione. J Biol Chem 253:5654-7 (1978) PMID:670218
  Sheehan D et al. Structure, function and evolution of glutathione transferases: implications for classification of non-mammalian members of an ancient enzyme superfamily. Biochem J 360:1-16 (2001) PMID:11695986
